MNXR168127: reaction in the MetaNetX namespace

Reaction: 2 Fe(II)-[cytochrome b5] (MNXM1090125) + (9Z)-tetradecenoyl-CoA (MNXM1103805) + O2 (MNXM735438) = 2 Fe(III)-[cytochrome b5] (MNXM1090126) + (9Z,12Z)-tetradecadienoyl-CoA (MNXM146717) + 2 H2O (WATER)
Not balanced or not checked.

The same reaction in each source database:
- Rhea 42176: (9Z)-tetradecenoyl-CoA + 2 Fe(II)-[cytochrome b5] + O2 + 2 H(+) = (9Z,12Z)-tetradecadienoyl-CoA + 2 Fe(III)-[cytochrome b5] + 2 H2O
